# ARMH4
Organism: Homo sapiens
Protein name: Armadillo-like helical domain-containing protein 4

Ligands in cell-cell communication lists:
1. TNFRSF11B (Tumor necrosis factor receptor superfamily member 11B): listed by Cellinker (via LIANA)